N,N-Dimethyltryptamine
Homo sapiens, Comparative Toxicogenomics Database, MeSH D004130

Interactions in context:
- CYP1A2 protein results in increased metabolism of N,N-Dimethyltryptamine (PMID 27320963)
- CYP2C19 protein results in increased metabolism of N,N-Dimethyltryptamine (PMID 27320963)
- FMO3 protein results in increased metabolism of N,N-Dimethyltryptamine (PMID 27320963)
- HTR2A gene SNP results in decreased susceptibility to N,N-Dimethyltryptamine (PMID 16314884)
- HTR2A protein affects the susceptibility to N,N-Dimethyltryptamine (PMID 16314884)
- N,N-Dimethyltryptamine binds to and results in increased activity of HTR2A protein (PMID 16314884)
